Pathway figure: Endothelial cell and T‐cell crosstalk: Targeting metabolism as a therapeutic approach in chronic inflammation
Paper: Endothelial cell and T‐cell crosstalk: Targeting metabolism as a therapeutic approach in chronic inflammation. Michelangelo Certo, et al. Br J Pharmacol. 2021 May;178(10):2041-2059. PMC8246814, F2
Possible Homo sapiens genes, matched automatically to the figure's text: CD28, CIC, CD36
Possible Mus musculus genes, matched automatically to the figure's text: Cd28, Cic, Cd36

Caption: Metabolic pathways in activated T cells. After T‐cell receptor (TCR) engagement and CD28‐mediated co‐stimulation, activated T cells up‐regulate glucose transporters (GLUT) and amino acid transporters such as the glutamine transporter ASCT2, LAT1–CD98, which mediate leucine uptake, and the major alanine transporter SNAT1. These events allow T cells to undergo metabolic reprogramming that involves the up‐regulation of glycolysis with conversion of glucose into pyruvate. Pyruvate can either be converted to lactate or sustain the tricarboxylic acid (TCA) cycle. The citrate withdrawn from the TCA cycle can be used to sustain lipid synthesis. Glycolysis can also feed the pentose phosphate pathway (PPP), which produces the necessary intermediates for nucleotide and protein synthesis. Endogenous fatty acids or those imported from the extracellular space through T‐cell‐surface receptors, such as GPCRs, fatty acid‐binding proteins TM (FABPTM), fatty acid transport proteins (FATP), or CD36, can also be oxidized to sustain mitochondrial ATP production. CIC, citrate carrier; IC, isocitrate; IL‐2R, IL‐2 receptor; KG, ketoglutarate; MPC, mitochondrial pyruvate carrier; OAA, oxaloacetate; OXPHOS, oxidative phosphorylation; S‐CoA, succinyl CoA
